Caption: Structural view and synthesis pathway of BOPIM (6).
Paper: Synthesis and singlet oxygen generation of boron-2-(4,5-dibromo-1H-imidazole-2-yl)-3,5-dipyrazolopyridine complex for antimicrobial photodynamic therapy. Zeynep EKMEKÇİ, et al. Turk J Chem. 2023;47(6). PMC10965182, F5
Pathway figure: Structural view and synthesis pathway of BOPIM (6)
